Signalling family: 5alphaP signalling
Organism: Homo sapiens
Source: CellChatDB v2

Ligand -> receptor pairs (+ joins subunits):
5alphaP (made or released through DHRS9) -> PGR (non-protein signaling)

Ligand-side genes: DHRS9 (Dehydrogenase/reductase SDR family member 9)
Receptor genes: PGR (Progesterone receptor)